Causal activity model. Organism: Danio rerio.

1. activity of celsr3 [mutant phenotype: PMID 38429302]
   is causally upstream of or within spinal cord development [mutant phenotype: PMID 38429302]
2. activity of celsr3 [mutant phenotype: PMID 38429302]
   is causally upstream of or within axonogenesis [mutant phenotype: PMID 38429302]
3. activity of celsr3 [mutant phenotype: PMID 38429302]
   is causally upstream of or within pronephric glomerulus development [mutant phenotype: PMID 38429302]
Other statements:
- axonogenesis
- celsr3
- molecular_function
- spinal cord development

Gene products: celsr3

Model: Axonogenesis enabled by celsr3 Drer